Kinase: HASPIN (histone H3 associated protein kinase)
Species: Homo sapiens
Database: PhosphoSitePlus kinase-substrate dataset
Notation: residue and position, then seven residues on each side, with modifiable residues in lower case

Substrates (1):
- H3C1 (H3 clustered histone 1): T3 _____ArtkQtArks in Histone (in vivo and in vitro)
